Complex: Alix-actomyosin–tight junction complex
Organism: Mus musculus
Source: CORUM 5.0

Subunits:
- Actb
- Actg1
- Cdc42
- Myh10
- Myo1a
- Myo5a
- Pard3
- Pard6a
- Pdcd6ip
- Rac1
- Tjp1